Left side:
- chlorophyllide a [chlorophyllide a(2−)]: CHEBI:83348; formula C35H32MgN4O5, charge -2; SMILES C=Cc1c(C)c2n3c1=CC1=[N+]4C(=Cc5c(C)c6c7n5[Mg-2]34[N+]3=C(C=2)[C@@H](C)[C@H](CCC(=O)[O-])C3=C7[C-](C(=O)OC)C6=O)C(CC)=C1C
- NADPH [NADPH(4−)]: CHEBI:57783; formula C21H26N7O17P3, charge -4; SMILES NC(=O)C1=CN([C@@H]2O[C@H](COP(=O)([O-])OP(=O)([O-])OC[C@H]3O[C@@H](n4cnc5c(N)ncnc54)[C@H](OP(=O)([O-])[O-])[C@@H]3O)[C@@H](O)[C@H]2O)C=CC1
- O2 [dioxygen]: CHEBI:15379; formula O2, charge 0; SMILES O=O
- H(+) [hydron]: CHEBI:15378; formula H, charge 1; SMILES [H+]
Right side:
- 7(1)-hydroxychlorophyllide a [71-hydroxychlorophyllide a(2−)]: CHEBI:83357; formula C35H32MgN4O6, charge -2; SMILES C=Cc1c(C)c2n3c1=CC1=[N+]4C(=Cc5c(C)c6c7n5[Mg-2]34[N+]3=C(C=2)[C@@H](C)[C@H](CCC(=O)[O-])C3=C7[C-](C(=O)OC)C6=O)C(CC)=C1CO
- NADP(+) [NADP(3−)]: CHEBI:58349; formula C21H25N7O17P3, charge -3; SMILES NC(=O)c1ccc[n+]([C@@H]2O[C@H](COP(=O)([O-])OP(=O)([O-])OC[C@H]3O[C@@H](n4cnc5c(N)ncnc54)[C@H](OP(=O)([O-])[O-])[C@@H]3O)[C@@H](O)[C@H]2O)c1
- H2O [water]: CHEBI:15377; formula H2O, charge 0; SMILES O
Reaction SMILES (left to right): C=CC1=C(C)/C2=C/C3=[N+]4C(=C5C6=C(C(=O)[C-]5C(=O)OC)/C(C)=C5/C=C7/C(CC)=C(C)C8=[N+]7[Mg-2]4(N65)N2/C1=C\8)[C@@H](CCC(=O)[O-])[C@@H]3C.NC(=O)C1=CN([C@@H]2O[C@H](COP(=O)([O-])OP(=O)([O-])OC[C@H]3O[C@@H](N4C=NC5=C4N=CN=C5N)[C@H](OP(=O)([O-])[O-])[C@@H]3O)[C@@H](O)[C@H]2O)C=CC1.O=O.[H+]>>C=CC1=C(C)/C2=C/C3=[N+]4C(=C5C6=C(C(=O)[C-]5C(=O)OC)/C(C)=C5/C=C7/C(CC)=C(CO)C8=[N+]7[Mg-2]4(N65)N2/C1=C\8)[C@@H](CCC(=O)[O-])[C@@H]3C.NC(=O)C1=CC=C[N+]([C@@H]2O[C@H](COP(=O)([O-])OP(=O)([O-])OC[C@H]3O[C@@H](N4C=NC5=C4N=CN=C5N)[C@H](OP(=O)([O-])[O-])[C@@H]3O)[C@@H](O)[C@H]2O)=C1.[H]O[H]
Status: approved, chemically balanced.

Literature: PMID:15086960, PMID:10468639, PMID:10758481

These participants make up RHEA:22676: chlorophyllide a + NADPH + O2 + H(+) = 7(1)-hydroxychlorophyllide a + NADP(+) + H2O
Cross-references: MetaCyc RXN-7676; KEGG R08203
Comment: RHEA:22676 part of RHEA:30359
